# Ludovicin A
KEGG compound C09498

Properties:
* Formula: C15H20O4
* Exact mass: 264.1362
* Mol weight: 264.32

Classification:
* Phytochemical compounds > Terpenoids > Sesquiterpenoids (C15) > Eudesmanes

Cross-references:
* CAS: 22740-13-2
* PubChem: 11689
* ChEBI: 6560
* KNApSAcK: C00013027
* J-GLOBAL: J17.254E
